# methionine S-methyltransferase
KEGG ortholog K08247
EC: 2.1.1.12

Reactions catalysed
- S-Adenosyl-L-methionine + L-Selenomethionine <=> S-Adenosyl-L-homocysteine + Se-Methylselenomethionine (R04772)

Pathways
- Selenocompound metabolism (map00450)
- Metabolic pathways (map01100)

Functional classification
- Enzymes > 2. Transferases > 2.1  Transferring one-carbon groups > 2.1.1  Methyltransferases > 2.1.1.12  methionine S-methyltransferase

Genes in model organisms
- Arabidopsis thaliana (thale cress): MMT
- Oryza sativa japonica (Japanese rice): 4337554

Cross-references
- GO: 0030732

References
- Bourgis F et al. S-methylmethionine plays a major role in phloem sulfur transport and is synthesized by a novel type of methyltransferase. Plant Cell 11:1485-98 (1999) doi:10.1105/tpc.11.8.1485
